MNXR181004: phenylacetyl-CoA dehydrogenase

Reaction: phenylacetyl-CoA + 2 phylloquinone + H2O = 2 phylloquinol + phenylglyoxylyl-CoA
Mass and charge balanced.
EC numbers: 1.17.5.1 (phenylacetyl-CoA dehydrogenase)

The same reaction in each source database:
- ModelSEED rxn35635 (phenylacetyl-CoA dehydrogenase; 1.17.5.1-RXN.c.metaexp.2-METHYL-3-PHYTYL-14-NAPHTHOQUINONE_CPD-12831; phenylacetyl-CoA:acceptor oxidoreductase; phenylacetyl-CoA:quinone oxidoreductase): H2O + Phenylacetyl-CoA + 2 Vitamin K1 = Phenylglyoxylyl-CoA + 2 Phytonadiol
